Curated chemical-gene interactions, Comparative Toxicogenomics Database
Organism: Homo sapiens

Effects on cell and tissue processes:
- the compound results in decreased cell population proliferation, in Blood, Cell Line, Tumor (PMID 24930440)
- the compound results in decreased cell population proliferation, in Jurkat Cells (PMID 24930440)

Compound: 2-(((3,5-difluorophenyl)acetyl)amino)-N-(1-methyl-2-oxo-5-phenyl-2,3-dihydro-1H-1,4-benzodiazepin-3-yl)propanamide (MeSH C529132)
